Translatability of mouse muscle-aging for humans: the role of sex
Translatability of mouse muscle-aging for humans: the role of sex. Jelle C. B. C. de Jong, et al. GeroScience. 2024 Jun;46(3):3341-3360. PMC11009184, F7

A comparison of aging related changes in the eIF4 and P70S6K signaling pathway between mice and humans for each sex separately. (A) A schematic overview of the changes in the expression of the involved genes in old vs. young male humans and mice. (B) A heatmap with hierarchical clustering of genes significantly differentially expressed in old vs. young male humans and/or mice. The same schematic overview (C) and heatmap (D) were created using the results of the comparison between old and young female humans and mice as input. In all figures a red color indicates an increased expression, and a green color indicates a decreased expression in the aged group compared to the young group. For mice, data belonging to the comparison between the oldest group (25 months) with the youngest group (4 months) was used

Candidate Homo sapiens genes, from OCR of the figure and alias matching: MICE, MTOR, AKT3, IRS1, AKT2, PIK3C2B, AKT1
